uncharacterized protein
KEGG ortholog K06971

Functional classification
- KEGG Orthology (KO) > Not Included in Pathway or Brite > Poorly characterized > Function unknown

Genes in model organisms
- Drosophila melanogaster (fruit fly): CG8607
- Caenorhabditis elegans (nematode): F13E9.13
- Escherichia coli K-12 MG1655: sgcQ
- Danio rerio (zebrafish): zgc:162297
- Synechocystis sp. PCC 6803: btpA

Cross-references
- COG: COG0434
